G protein-coupled receptor (GPCR) kinase 5 (GRK5) activities within cardiomyocytes, cancer, and neuronal cells
Targeting GRK5 for Treating Chronic Degenerative Diseases. Federica Marzano, et al. Int J Mol Sci. 2021 Feb;22(4):1920. PMC7919044, F2

Schematic representation of G protein-coupled receptor (GPCR) kinase 5 (GRK5) activities within cardiomyocytes, cancer, and neuronal cells. In cardiomyocytes: GRK5 is involved in phosphorylation of GPCRs, including the β-adrenergic receptor (βAR). Importantly, following catecholamine (CA) stimulation of βAR, GRK5 is also able to induce the transactivation of the epidermal growth factor (EGF) receptor (EGFR) via β-arrestin (β-arr)/src/matrix metalloproteinases (MMP) pathway activation. EGFR in turn activates a Mitogen-activated protein kinase (MAPK)/ extracellular-signal-regulated kinase (ERK) protective pathway. In the nuclei, GRK5 is able to either bind to and phosphorylate Histone deacetylase 5 (HDAC5) or bind the DNA and Nuclear factor of activated T-cells (NFAT), thus enhancing hypertrophic gene transcription. In cancer cells: GRK5 regulates p53 via direct phosphorylation and degradation. Moreover, into the nuclei, GRK5 can phosphorylate HDAC6 or can increase NFAT1 expression. In neuronal cells: GRK5 inhibits Tau phosphorylation. Conversely, this kinase can increase α-synuclein phosphorylation, promoting its aggregation. Finally, in the nucleus, GRK5 inhibits B-cell lymphoma 2 (bcl2) gene transcription, increasing the apoptosis.

Candidate Homo sapiens genes, from OCR of the figure and alias matching: EGF, EGFR, HBEGF, SRC, HDAC6, NFATC3, BCL2
